Reaction: H2O + p-Nitrophenyl-beta-D-xylopyranoside <-> D-Xylose + p-Nitrophenol (SABIO-RK)
MetaNetX Reaction: MNXR132793

Arabidopsis thaliana: xylan 1,4-beta-xylosidase (EC 3.2.1.37), BXL4 (Q9FLG1). Source: Purification and characterization of enzymes exhibiting beta-D-xylosidase activities in stem tissues of Arabidopsis (PMID 15181203).
  H2O + p-Nitrophenyl-beta-D-xylopyranoside => D-Xylose + p-Nitrophenol; tissue stem; rate law Michaelis-Menten; pH 5, 37 °C; concentration(unknown compound) 0.0002 mg/ml, Km(p-Nitrophenyl-beta-D-xylopyranoside) 0.0007 M, specific enz. activity 3.9e-06 mol s^-1 g^-1, concentration(p-Nitrophenyl-beta-D-xylopyranoside) 0.0002 to 0.004 M, kcat 1.65 s^-1, kcat/Km(p-Nitrophenyl-beta-D-xylopyranoside) 2360 M^-1 s^-1
Arabidopsis thaliana: alpha-N-arabinofuranosidase (EC 3.2.1.55), BXL1 (Q9FGY1). Source: Purification and characterization of enzymes exhibiting beta-D-xylosidase activities in stem tissues of Arabidopsis (PMID 15181203).
  H2O + p-Nitrophenyl-beta-D-xylopyranoside => p-Nitrophenol + D-Xylose; tissue stem; rate law Michaelis-Menten; pH 5, 37 °C; kcat/Km(p-Nitrophenyl-beta-D-xylopyranoside) 1130 M^-1 s^-1, kcat 1.35 s^-1, concentration(p-Nitrophenyl-beta-D-xylopyranoside) 0.0002 to 0.004 M, Km(p-Nitrophenyl-beta-D-xylopyranoside) 0.0012 M, concentration(unknown compound) 0.0002 mg/ml, specific enz. activity 2.817e-06 mol s^-1 g^-1
Arabidopsis thaliana: alpha-N-arabinofuranosidase (EC 3.2.1.55), ASD1 (Q9SG80). Source: Purification and characterization of enzymes exhibiting beta-D-xylosidase activities in stem tissues of Arabidopsis (PMID 15181203).
  H2O + p-Nitrophenyl-beta-D-xylopyranoside => p-Nitrophenol + D-Xylose; tissue stem; rate law Michaelis-Menten; pH 5, 37 °C; kcat/Km(p-Nitrophenyl-beta-D-xylopyranoside) 1810 M^-1 s^-1, Km(p-Nitrophenyl-beta-D-xylopyranoside) 0.00048 M, kcat 0.87 s^-1, specific enz. activity 1.617e-06 mol s^-1 g^-1, concentration(p-Nitrophenyl-beta-D-xylopyranoside) 0.0002 to 0.004 M, concentration(unknown compound) 0.0002 mg/ml
Escherichia coli: beta-glucuronidase (EC 3.2.1.31), uidA (P05804). Source: Rapid evolution of beta-glucuronidase specificity by saturation mutagenesis of an active site loop (PMID 15069062).
  H2O + p-Nitrophenyl-beta-D-xylopyranoside => D-Xylose + p-Nitrophenol; recombinant; pH 7.6, 37 °C; Km(p-Nitrophenyl-beta-D-xylopyranoside) 0.00036 ± 6e-05 M, kcat/Km(p-Nitrophenyl-beta-D-xylopyranoside) 2.9 ± 0.3 M^-1 s^-1, kcat 0.001 ± 0.0001 s^-1, concentration(p-Nitrophenyl-beta-D-xylopyranoside) 1e-05 to 0.001 M
  H2O + p-Nitrophenyl-beta-D-xylopyranoside => D-Xylose + p-Nitrophenol
  H2O + p-Nitrophenyl-beta-D-xylopyranoside => p-Nitrophenol + D-Xylose
  p-Nitrophenyl-beta-D-xylopyranoside + H2O => D-Xylose + p-Nitrophenol
Geobacillus stearothermophilus: xylan 1,4-beta-xylosidase (EC 3.2.1.37), xynB2 (Q09LZ0). Source: Identification of the catalytic residues in family 52 glycoside hydrolase, a beta-xylosidase from Geobacillus stearothermophilus T-6 (PMID 12738774).
  p-Nitrophenyl-beta-D-xylopyranoside + H2O => D-Xylose + p-Nitrophenol; recombinant; pH 7, 40 °C; kcat/Km(p-Nitrophenyl-beta-D-xylopyranoside) 1.4e+05 M^-1 s^-1, Km(p-Nitrophenyl-beta-D-xylopyranoside) 0.00013 M, kcat 18 s^-1
  p-Nitrophenyl-beta-D-xylopyranoside + H2O => D-Xylose + p-Nitrophenol
  H2O + p-Nitrophenyl-beta-D-xylopyranoside => p-Nitrophenol + D-Xylose
Selenomonas ruminantium: xylan 1,4-beta-xylosidase (EC 3.2.1.37), Xsa (O52575). Source: Improvement of Selenomonas ruminantium β-xylosidase thermal stability by replacing buried free cysteines via site directed mutagenesis (PMID 31220489).
  H2O + p-Nitrophenyl-beta-D-xylopyranoside => p-Nitrophenol + D-Xylose; rate law Michaelis-Menten; recombinant; pH 4.8, 50 °C; kcat 156.5 s^-1, Km(p-Nitrophenyl-beta-D-xylopyranoside) 0.0034 M, kcat/Km(p-Nitrophenyl-beta-D-xylopyranoside) 4.62e+04 M^-1 s^-1, concentration(p-Nitrophenyl-beta-D-xylopyranoside) 0.001 to 0.006 M
  p-Nitrophenyl-beta-D-xylopyranoside + H2O => D-Xylose + p-Nitrophenol
  p-Nitrophenyl-beta-D-xylopyranoside + H2O => p-Nitrophenol + D-Xylose
Thermoanaerobacter saccharolyticum: xylan 1,4-beta-xylosidase (EC 3.2.1.37), xynB (P36906). Source: A Case for Reverse Protonation: Identification of Glu160 as an Acid/Base Catalyst in Thermoanaerobacterium saccharolyticum beta-Xylosidase and Detailed Kinetic Analysis of a Site-Directed Mutant (PMID 12146939).
  H2O + p-Nitrophenyl-beta-D-xylopyranoside => D-Xylose + p-Nitrophenol; rate law Michaelis-Menten; recombinant; pH 5.5, 37 °C; Km(p-Nitrophenyl-beta-D-xylopyranoside) 3.6e-05 M, concentration(p-Nitrophenyl-beta-D-xylopyranoside) 5.04e-06 to 0.000252 M, pKa 7.18, kcat/Km(p-Nitrophenyl-beta-D-xylopyranoside) 2.7e+05 M^-1 s^-1, kcat 9.7 s^-1
  p-Nitrophenyl-beta-D-xylopyranoside + H2O => D-Xylose + p-Nitrophenol
  H2O + p-Nitrophenyl-beta-D-xylopyranoside => p-Nitrophenol + D-Xylose; inhibited by N-Bromoacetyl-beta-D-xylopyranosylamine, Benzyl-1-thio-beta-D-xylopyranoside; rate law Inhibition; recombinant; pH 5.5, 37 °C; concentration(p-Nitrophenyl-beta-D-xylopyranoside) 0.000135 M, concentration(Benzyl-1-thio-beta-D-xylopyranoside) 0.0106 M, concentration(unknown compound) 0.61 mg/ml, concentration(N-Bromoacetyl-beta-D-xylopyranosylamine) 0.00149 to 0.01791 M, Ki(Benzyl-1-thio-beta-D-xylopyranoside) 0.0053 M, kcat 0.0032 s^-1
  H2O + p-Nitrophenyl-beta-D-xylopyranoside => p-Nitrophenol + D-Xylose; inhibited by N-Bromoacetyl-beta-D-xylopyranosylamine, Xylose; rate law Inhibition; recombinant; pH 5.5, 37 °C; kcat 0.0013 s^-1, concentration(p-Nitrophenyl-beta-D-xylopyranoside) 0.000135 M, Ki(Xylose) 0.02 M, concentration(Xylose) 0.0808 M, concentration(N-Bromoacetyl-beta-D-xylopyranosylamine) 0.00149 to 0.01791 M, concentration(unknown compound) 0.61 mg/ml
  p-Nitrophenyl-beta-D-xylopyranoside + H2O => D-Xylose + p-Nitrophenol; inhibited by N-Bromoacetyl-beta-D-xylopyranosylamine; rate law Inhibition; recombinant; pH 5.5, 37 °C; concentration(N-Bromoacetyl-beta-D-xylopyranosylamine) 0.00146 to 0.01791 M, concentration(unknown compound) 0.61 mg/ml, concentration(p-Nitrophenyl-beta-D-xylopyranoside) 0.000135 M, kcat 0.0048 s^-1